Reaction class: C1b-C8x:*-*:C5a+C6a-C8y+C8y; C5a-C8y:*-*:C1b+C2b+O5a-C8x+C8x+O1a; C6a-C8y:O6a+*-*+C8y:C2c+O6a-C8y+O1a; C6a-C8y:O6a+O6a+*+*-*+*+C8y+X:C1b-C8x
KEGG reaction class RC02673 (atom-type changes at the reaction centre, the different atoms and the matched atoms)

## Substrate-product pairs
* 2-Chloromaleylacetate / 2,6-Dichlorohydroquinone
* 2,6-Dibromohydroquinone / 2-Bromomaleylacetate

## Reactions
* 2,6-Dichlorohydroquinone + Oxygen + H2O <=> 2-Chloromaleylacetate + Hydrochloric acid (R05408)
* 2,6-Dibromohydroquinone <=> 2-Bromomaleylacetate (R07785)

## Pathways
* Chlorocyclohexane and chlorobenzene degradation (rn00361)
* Fluorobenzoate degradation (rn00364)
* Metabolic pathways (rn01100)
* Microbial metabolism in diverse environments (rn01120)
* Degradation of aromatic compounds (rn01220)

## Orthologs
* 2,6-dichloro-p-hydroquinone 1,2-dioxygenase [EC:1.13.11.-] (K15242)
